7alpha-Hydroxy-5beta-cholestan-3-one (cpd03234) in ModelSEED biochemistry

formula C27H46O2, charge 0, mass 402.0; SMILES CC(C)CCC[C@@H](C)[C@H]1CC[C@H]2[C@@H]3[C@H](O)C[C@@H]4CC(=O)CC[C@]4(C)[C@H]3CC[C@]12C; InChIKey HWOOALPDOJHOPO-YREUSXKVSA-N

Synonyms: 5beta-Cholestan-7alpha-ol-3-one; 5beta-cholestan-7alpha-ol-3-one

KEGG C05451; MetaCyc CPD-10548; ChEBI 2290; BiGG xol7ah

Formed in:
- NAD + 5beta-Cholestane-3alpha,7alpha-diol <=> NADH + H+ + 7alpha-Hydroxy-5beta-cholestan-3-one (rxn03292, EC 1.1.1.213, 1.1.1.50)
- NADP + 5beta-Cholestane-3alpha,7alpha-diol <=> NADPH + H+ + 7alpha-Hydroxy-5beta-cholestan-3-one (rxn03293, EC 1.1.1.213, 1.1.1.50)
Consumed in:
- NADP + 7alpha-Hydroxy-5beta-cholestan-3-one <=> NADPH + H+ + 7alpha-Hydroxycholest-4-en-3-one (rxn03291, EC 1.3.1.3)
- H+ + 7alpha-Hydroxy-5beta-cholestan-3-one + NADH-P-OR-NOP <=> 5beta-Cholestane-3alpha,7alpha-diol + NAD-P-OR-NOP (rxn25879, EC 1.1.1.213)